A KEGG ortholog group

Pathways:
- Two-component system (map02020)
- Biofilm formation - Pseudomonas aeruginosa (map02025)

Functional classification:
- KEGG Orthology (KO) > Brite Hierarchies > Protein families: signaling and cellular processes > Bacterial motility proteins
- Bacterial motility proteins > Pilus system > Chemosensory pili system proteins

Name of this ortholog: chemosensory pili system protein ChpC
KEGG ortholog K06598
Symbol: chpC

Genes in model organisms:
- Pseudomonas aeruginosa PAO1: chpC

References:
- Whitchurch CB et al. Characterization of a complex chemosensory signal transduction system which controls twitching motility in Pseudomonas aeruginosa. Mol Microbiol 52:873-93 (2004) doi:10.1111/j.1365-2958.2004.04026.x
